# FCER1G
Organism: Homo sapiens

Complexes listed under this subunit:
1. FCER1G/FCER1G: FCER1G [SIGNOR]
2. CLEC4E-FCER1G complex: FCER1G, CLEC4E [CORUM; PMID 28751441]